Reaction: NAD+ + H2O + L-Tryptophan <-> NADH + H+ + NH3 + Indolepyruvate (SABIO-RK)
Pathways: Nitrogen metabolism
KEGG Reaction: R00675